Pathway figure: Diagram of the main metabolic pathways leading to succinate formation from glucose in E
Paper: The CreC Regulator of Escherichia coli, a New Target for Metabolic Manipulations. Manuel S. Godoy, et al. Appl Environ Microbiol. 2016 Jan 1;82(1):244-254. PMC4702642, FIG 3

Caption: Diagram of the main metabolic pathways leading to succinate formation from glucose in E. coli. The genes encoding PpcEc (phosphoenolpyruvate carboxylase) from E. coli and FDH1Cb (NADH-forming formate dehydrogenase) from C. boidinii were overexpresed in plasmids pEcPpc and pSBF2, respectively (the corresponding reactions are highlighted in green). The genes encoding AdhE (alcohol dehydrogenase) and AckA (acetate kinase) were knocked out in an attempt to enhance succinate accumulation (indicated by the red arrowheads). Note that several reactions within the biochemical network were grouped for the sake of simplicity. EMP pathway, Embden-Meyerhof-Parnas pathway; PEP, phosphoenolpyruvate; Acetyl-CoA, acetyl coenzyme A.
